Organism: Blochmanniella pennsylvanica (strain BPEN)

Member: Elongation factor P, gene efp (BPEN_074), UniProt Q493W6
  Location: Cytoplasm
  Function: Involved in peptide bond synthesis. Alleviates ribosome stalling that occurs when 3 or more consecutive Pro residues or the sequence PPG is present in a protein, possibly by augmenting the peptidyl transferase activity of the ribosome. Modification of Lys-34 is required for alleviation.
  Evidence for the pathway: by sequence model

Pathway: polypeptide chain elongation (protein biosynthesis) in Blochmanniella pennsylvanica (strain BPEN).
